Transcription factor: POU2F2 (POU class 2 homeobox 2)
Species: Homo sapiens
Database: TRRUST v2
Content: regulatory links found by sentence-based text mining and checked by hand

Activated targets (1):
- TK1 (thymidine kinase 1): PMID 15831936

Targets, direction not stated (9):
- HLA-DOB (major histocompatibility complex, class II, DO beta): PMID 12938212
- ID2 (inhibitor of DNA binding 2): PMID 24801987
- SPI1 (Spi-1 proto-oncogene): PMID 12592383
- HBB (hemoglobin subunit beta): PMID 2302733
- TRA (T cell receptor alpha locus): PMID 11385613
- HLA-DRA (major histocompatibility complex, class II, DR alpha): PMID 7629508
- IL5 (interleukin 5): PMID 10491186
- SPIB (Spi-B transcription factor): PMID 24801987
- SPP1 (secreted phosphoprotein 1): PMID 11126367
